Pde7b (MGI:MGI:1352752)
Organism: Mus musculus
Type: Gene Ontology causal activity model

Annotated activities:
- Pde7b has 3',5'-cyclic-AMP phosphodiesterase activity [PMID 10872825]